PTPRU (Homo sapiens): relations recorded in Comparative Toxicogenomics Database

PTPRU is affected by 17beta-estradiol [PMID 14699072]; 2,2',5,5'-tetrachlorobiphenyl [PMID 36804509]; 4,4'-sulfonyldiphenol [PMID 31601247]; Aflatoxin B2 alpha [PMID 30157460]; Arsenic [PMID 25304211]; Delta(9)-tetrahydrocannabinol [PMID 29691375]; N(alpha)-methyl-L-tryptophan [PMID 31054353]; Resveratrol [PMID 23557933]; acrolein [PMID 32699268]; acrylamide [PMID 32763439]; aflatoxin B1 [PMID 30157460]; all-trans-retinoic acid [PMID 16012519]; alpha-pinene [PMID 32699268]; aristolochic acid A [PMID 33212167]; benzo[a]pyrene [PMID 30157460]; bisphenol A [PMID 31601247]; butyric acid [PMID 34581912]; caffeine [PMID 35688186]; cisplatin [PMID 27392435]; cosmetic [PMID 33325755]; dexamethasone [PMID 25047013]; dicrotophos [PMID 28302478]; flame retardant [PMID 33325755]; ozone [PMID 32699268]; paracetamol [PMID 22230336, 33387578].
PTPRU is affected by perfluorooctanoic acid [PMID 33325755]; phytoestrogen [PMID 33325755]; plasticiser [PMID 33325755]; quercetin [PMID 21632981]; quercitrin [PMID 25193878]; silicon dioxide [PMID 25895662]; sodium arsenite [PMID 28589171, 34032870]; sunitinib [PMID 31533062]; triclosan [PMID 30510588]; valproic acid [PMID 25979313]; volatile organic compound [PMID 32699268].